# DVU2802 regulon

Organism: Desulfohalobium retbaense DSM 5692
Source: RegPrecise 3
Regulator type: Transcription factor
Size: 8 genes in 1 operons
Method: comparative genomics reconstruction; positions are relative to the first gene's start codon

Regulated operons:
- Dret_0921-Dret_0920-Dret_0919-Dret_0918-Dret_0917-Dret_0916-Dret_0915-Dret_0914. Site: AATTGGTCTATCCAAAA at -108 (score 4.9). Genes: Dret_0921: Transcriptional regulator, GntR family; Dret_0920: hypothetical protein; Dret_0919: membrane protein, putative; Dret_0918: Metal-dependent hydrolases of the beta-lactamase superfamily II; Dret_0917: cobalamin synthesis protein/P47K family; Dret_0916: MotA/TolQ/ExbB proton channel family protein; Dret_0915: biopolymer transport protein, ExbD/TolR family; Dret_0914: TonB domain protein.

Regulator family: GntR/Others
Regulator locus tag: Dret_0921
Regulog: DVU2802 - Desulfovibrionales
